IolR regulon
Streptomyces avermitilis MA-4680, RegPrecise 3

Biological process: Inositol utilization
Regulator family: GntR/Others
Regulator locus tag: SAV_7146, SAV_1984
Regulog: IolR - Streptomycetaceae
Regulator type: Transcription factor
Size: 24 genes in 7 operons
Method: comparative genomics reconstruction; positions are relative to the first gene's start codon

Regulated operons:
- iolTA2-iolTB2-iolTC2. Site: CCGATGTCCGGATGCACG at -75 (score 3). Genes: iolTA2 (SAV_1983): Inositol ABC transport system, sugar-binding protein; iolTB2 (SAV_1982): Inositol ABC transport system, permease protein; iolTC2 (SAV_1981): Inositol ABC transport system, ATP-binding protein.
- iolC-iolJ-iolB-iolD-iolA. Site: CGAATGTCTGGACAAAAC at -78 (score 4.8). Genes: iolC (SAV_5338): 5-keto-2-deoxygluconokinase (EC 2.7.1.92); iolJ (SAV_5339): 5-keto-2-deoxy-D-gluconate-6 phosphate aldolase (EC 4.1.2.29); iolB (SAV_5340): 5-deoxy-glucuronate isomerase (EC 5.3.1.-); iolD (SAV_5341): Epi-inositol hydrolase (EC 3.7.1.-); iolA (SAV_5342): Methylmalonate-semialdehyde dehydrogenase (EC 1.2.1.27).
- iolC-iolJ-iolB-iolD-iolR. Sites: ACTTTGTTAAGACATCAT at -147 (score 4.5); CGAATGTCCGTACAAACT at -115 (score 5.1). Genes: iolC (SAV_7150): 5-keto-2-deoxygluconokinase (EC 2.7.1.92); iolJ (SAV_7149): 5-keto-2-deoxy-D-gluconate-6 phosphate aldolase (EC 4.1.2.29); iolB (SAV_7148): 5-deoxy-glucuronate isomerase (EC 5.3.1.-); iolD (SAV_7147): Epi-inositol hydrolase (EC 3.7.1.-); iolR (SAV_7146): Inositol utilization transcriptional regulator, GntR family.
- iolR1-iolTA-iolTB-iolTC-SCO6259. Site: GGTTTGTCCGGACAACCG at -79 (score 5.1). Genes: iolR1 (SAV_1984): Inositol utilization transcriptional regulator, GntR family; iolTA (SAV_1983): Inositol ABC transport system sugar-binding protein; iolTB (SAV_1982): Inositol ABC transport system permease protein; iolTC (SAV_1981): Inositol ABC transport system ATP-binding protein; SCO6259 (SAV_1980): Putative sugar kinase.
- iolG. Site: CGGTTGTCCGGACAAACC at -55 (score 5.1). Genes: iolG (SAV_1985): Inositol 2-dehydrogenase (EC 1.1.1.18 ).
- iolTA2-iolTB2-iolTC2-iolE2. Sites: AGTTTGTACGGACATTCG at -210 (score 5.1); ATGATGTCTTAACAAAGT at -178 (score 4.5). Genes: iolTA2 (SAV_7151): Inositol ABC transport system sugar-binding protein; iolTB2 (SAV_7152): Inositol ABC transport system permease protein; iolTC2 (SAV_7153): Inositol ABC transport system ATP-binding protein; iolE2 (SAV_7154): Inosose dehydratase (EC 4.2.1.44).
- iolE. Site: GTTTTGTCCAGACATTCG at -72 (score 4.8). Genes: iolE (SAV_5337): Inosose dehydratase (EC 4.2.1.44).
